Elf1: innate immunity interactions
Curated in InnateDB. Organism: Mus musculus.

Elf1 interacts with Fcer1a (physical association; Fcer1a dna). chromatin immunoprecipitation assay, mast cell, bone marrow, PMID 18629488